Organism: Aspergillus oryzae (strain ATCC 42149 / RIB 40) (Yellow koji mold)

Member: Acetylxylan esterase A, gene axeA, UniProt Q75P26, EC 3.1.1.72
  Deacetylation of xylans and xylo-oligosaccharides.
  Location: Secreted
Member: Probable exo-1,4-beta-xylosidase bxlB, gene bxlB, UniProt Q2TYT2, EC 3.2.1.37
  Hydrolysis of (1->4)-beta-D-xylans, to remove successive D-xylose residues from the non-reducing termini.
  Location: Secreted
Member: Endo-1,4-beta-xylanase A, gene xlnA, UniProt Q9HFA4, EC 3.2.1.8
  Endohydrolysis of (1->4)-beta-D-xylosidic linkages in xylans.
  Location: Secreted
Member: Probable endo-1,4-beta-xylanase B, gene xlnB, UniProt P87037, EC 3.2.1.8
  Endohydrolysis of (1->4)-beta-D-xylosidic linkages in xylans.
  Location: Secreted
  Function: Endo-1,4-beta-xylanase involved in the hydrolysis of xylan, a major structural heterogeneous polysaccharide found in plant biomass representing the second most abundant polysaccharide in the biosphere, after cellulose.
Member: Exo-1,4-beta-xylosidase xlnD, gene xlnD, UniProt Q2UR38, EC 3.2.1.37
  Hydrolysis of (1->4)-beta-D-xylans, to remove successive D-xylose residues from the non-reducing termini.
  Location: Secreted
  Function: Xylan 1,4-beta-xylosidase involved in the hydrolysis of xylan, a major structural heterogeneous polysaccharide found in plant biomass representing the second most abundant polysaccharide in the biosphere, after cellulose.
Member: Endo-1,4-beta-xylanase F1, gene xynF1, UniProt O94163, EC 3.2.1.8
  Endohydrolysis of (1->4)-beta-D-xylosidic linkages in xylans.
  Location: Secreted
  Function: Endo-1,4-beta-xylanase involved in the hydrolysis of xylan, a major structural heterogeneous polysaccharide found in plant biomass representing the second most abundant polysaccharide in the biosphere, after cellulose.
Member: Endo-1,4-beta-xylanase F3, gene xynF3, UniProt Q96VB6, EC 3.2.1.8
  Endohydrolysis of (1->4)-beta-D-xylosidic linkages in xylans.
  Location: Secreted
  Function: Endo-1,4-beta-xylanase involved in the hydrolysis of xylan, a major structural heterogeneous polysaccharide found in plant biomass representing the second most abundant polysaccharide in the biosphere, after cellulose.

Pathway: xylan degradation (glycan degradation) in Aspergillus oryzae (strain ATCC 42149 / RIB 40) (Yellow koji mold).
